1-butyl-8-(3-noradamantyl)-3-(3-hydroxypropyl)xanthine
Rattus norvegicus, Comparative Toxicogenomics Database, MeSH C534532

Interactions in context:
- 1-butyl-8-(3-noradamantyl)-3-(3-hydroxypropyl)xanthine inhibits the reaction [N(6)-cyclopentyladenosine results in increased phosphorylation of AKT1 protein] (PMID 35901927)
- 1-butyl-8-(3-noradamantyl)-3-(3-hydroxypropyl)xanthine inhibits the reaction [N(6)-cyclopentyladenosine inhibits the reaction [Hydrogen Peroxide results in increased expression of BAX protein]] (PMID 35901927)
- 1-butyl-8-(3-noradamantyl)-3-(3-hydroxypropyl)xanthine inhibits the reaction [N(6)-cyclopentyladenosine results in increased expression of BCL2 protein] (PMID 35901927)
- 1-butyl-8-(3-noradamantyl)-3-(3-hydroxypropyl)xanthine inhibits the reaction [N(6)-cyclopentyladenosine results in increased expression of BCL2L1 protein] (PMID 35901927)
- 1-butyl-8-(3-noradamantyl)-3-(3-hydroxypropyl)xanthine inhibits the reaction [N(6)-cyclopentyladenosine results in increased expression of CAT protein] (PMID 35901927)
- 1-butyl-8-(3-noradamantyl)-3-(3-hydroxypropyl)xanthine inhibits the reaction [N(6)-cyclopentyladenosine results in increased expression of GPX1 protein] (PMID 35901927)
- 1-butyl-8-(3-noradamantyl)-3-(3-hydroxypropyl)xanthine inhibits the reaction [N(6)-cyclopentyladenosine results in increased phosphorylation of MAPK1 protein] (PMID 35901927)
- 1-butyl-8-(3-noradamantyl)-3-(3-hydroxypropyl)xanthine inhibits the reaction [N(6)-cyclopentyladenosine results in increased phosphorylation of MAPK3 protein] (PMID 35901927)

Effects on cell and tissue processes:
- 1-butyl-8-(3-noradamantyl)-3-(3-hydroxypropyl)xanthine inhibits the reaction [N(6)-cyclopentyladenosine inhibits the reaction [Hydrogen Peroxide results in increased apoptotic process]], in Myoblasts, Cardiac, Cell Line (PMID 35901927)
- 1-butyl-8-(3-noradamantyl)-3-(3-hydroxypropyl)xanthine inhibits the reaction [N(6)-cyclopentyladenosine inhibits the reaction [[Hydrogen Peroxide affects reactive oxygen species metabolic process] which results in increased abundance of Reactive Oxygen Species]], in Myoblasts, Cardiac, Cell Line, Intracellular Space (PMID 35901927)
- 1-butyl-8-(3-noradamantyl)-3-(3-hydroxypropyl)xanthine inhibits the reaction [N(6)-cyclopentyladenosine inhibits the reaction [[Hydrogen Peroxide affects reactive oxygen species metabolic process] which results in increased abundance of Reactive Oxygen Species]], in Myoblasts, Cardiac, Cell Line, Mitochondria (PMID 35901927)
